MNXR133075: CTP synthase (glutamine hydrolyzing)

Reaction: UTP (MNXM1101474) + L-gamma-Glutamyl hydrazide (MNXM164869) + ATP (MNXM3) + H2O (WATER) = N4-Amino-CTP (MNXM164992) + ADP (MNXM40333) + L-glutamate (MNXM741173) + phosphate (MNXM9)
Not balanced or not checked.
EC numbers: 6.3.4.2 (CTP synthase (glutamine hydrolyzing))

The same reaction in each source database:
- SABIO-RK 6952: ATP + H2O + UTP + L-gamma-Glutamyl hydrazide = ADP + Phosphate + L-Glutamate + N4-Amino-CTP
